MNXR194392: reaction in the MetaNetX namespace

Reaction: (11Z)-octadecenoate (MNXM1372019) + H(+) (MNXM1) + CoA (MNXM727276) = (11Z)-octadecenoyl-CoA (MNXM728520) + H2O (WATER)
Mass and charge balanced.

The same reaction in each source database:
- Rhea 65240: (11Z)-octadecenoyl-CoA + H2O = (11Z)-octadecenoate + CoA + H(+)
